Stringent starvation protein B (sspB, b3228, UniProt P0AFZ3)

Organism: Escherichia coli K-12 MG1655
General function: positive regulation of protein catabolic process
Specific function: Enhances recognition of ssrA-tagged proteins by the ClpX-ClpP protease; the ssrA degradation tag (AANDENYALAA) is added trans-translationally to proteins that are stalled on the ribosome, freeing the ribosome and targeting stalled peptides for degradation. SspB activates the ATPase activity of ClpX. Seems to act in concert with SspA in the regulation of several proteins during exponential and stationary-phase growth.Also stimulates degradation of the N-terminus of RseA (residues 1-108, alone or in complex with sigma-E) by ClpX-ClpP in a non-ssrA-mediated fashion.

Gene Ontology:
Function: positive regulation of protein catabolic process; ribosome